Ortholog: terpentedienyl-diphosphate synthase
KEGG ortholog K19835
Symbol: cyc1
EC: 5.5.1.15

## Reactions catalysed
Geranylgeranyl diphosphate <=> Terpentedienyl diphosphate (R09714)

## Pathways
Biosynthesis of various antibiotics (map00998)
Metabolic pathways (map01100)
Biosynthesis of secondary metabolites (map01110)

## Modules
Terpentecin biosynthesis, GGAP => terpentecin (M00788)

## Functional classification
Enzymes > 5. Isomerases > 5.5  Intramolecular lyases > 5.5.1  Intramolecular lyases (only sub-subclass identified to date) > 5.5.1.15  terpentedienyl-diphosphate synthase

## References
Dairi T et al. Eubacterial diterpene cyclase genes essential for production of the isoprenoid antibiotic terpentecin. J Bacteriol 183:6085-94 (2001) doi:10.1128/JB.183.20.6085-6094.2001
Hamano Y et al. Functional analysis of eubacterial diterpene cyclases responsible for biosynthesis of a diterpene antibiotic, terpentecin. J Biol Chem 277:37098-104 (2002) doi:10.1074/jbc.M206382200
